Reaction: H2O + MLSALARPVGAALRRSFSTSA <-> Unknown (SABIO-RK)

Saccharomyces cerevisiae: mitochondrial processing peptidase (EC 3.4.24.64), MAS2 (P11914), MAS1 (P10507), MAS1 (P10507). Source: Role of alpha-subunit of mitochondrial processing peptidase in substrate recognition (PMID 9737975).
  - H2O + MLSALARPVGAALRRSFSTSA => Unknown; rate law Michaelis-Menten; recombinant; pH 7.4, 25 °C; Km(MLSALARPVGAALRRSFSTSA) 4.4e-07 M, kcat 1.917 s^-1
Saccharomyces cerevisiae: mitochondrial processing peptidase (EC 3.4.24.64), MAS2 (P11914), MAS1 (P10507), MAS2 (P11914). Source: Role of alpha-subunit of mitochondrial processing peptidase in substrate recognition (PMID 9737975).
  - H2O + MLSALARPVGAALRRSFSTSA => Unknown; rate law Michaelis-Menten; pH 7.4, 25 °C; Km(MLSALARPVGAALRRSFSTSA) 2.4e-07 M, kcat 2.167 s^-1